Reaction: ATP + Coenzyme A + Cyclohexane-1-carboxylate <-> Diphosphate + AMP + Cyclohexane-1-carboxyl-CoA (SABIO-RK)
Pathways: Benzoate degradation; Metabolic pathways; Microbial metabolism in diverse environments
KEGG Reaction: R05620